Pathway figure: Proposal molecular mechanism model of mycotoxin exposure-induced cell apoptosis and oxidative stress in the intestines of animals
Paper: Mycotoxin-Caused Intestinal Toxicity: Underlying Molecular Mechanisms and Further Directions. Tian Li, et al. Toxics. 2025 Aug;13(8). PMC12390510, F1
Candidate Homo sapiens genes, from OCR of the figure and alias matching: CAT, NQO1, BAX
Candidate Mus musculus genes, from OCR of the figure and alias matching: Cat, tor, H20, Nqo1, Sod1, Bax, Bel, 106821731

Caption: A proposal molecular mechanism model of mycotoxin exposure-induced cell apoptosis and oxidative stress in the intestines of animals. Mycotoxin exposure can promote ROS production via inhibiting SOD, CAT, GPXs activities and reducing GSH levels, then induce lipid peroxidation and oxidative stress. Excessive ROS production can damage mitochondria, cause DNA fragmentation, and cell cycle arrest, finally blocking cell proliferation and inducing cell apoptosis in intestinal epithelial cells. Additionally, mycotoxin exposure can also activate autophagy via the activation of AMPK and IKK pathways and the inhibition of the Akt/mTOR pathway. The inhibition of Nrf2 at the transcriptional level caused by mycotoxin exposure exacerbated oxidative stress damage. Bcl-2, B-cell lymphoma-2; Bax, Bcl-2-associated x gene; AMPK, AMP-activated protein kinase; Akt, protein kinase B; AFB1, aflatoxin B1; CytC, cytochrome C; CAT, catalase; HO-1, heme oxygenase-1; H2O2, hydrogen peroxide; GST, glutathione S transferase; GSH, glutathione; DON, deoxynivalenol; GPX, glutathione peroxidase; mTOR, mammalian target of rapamycin; IKK, IκB Kinase; SOD: superoxide dismutase; ROS, reactive oxygen species; Nrf2, nuclear factor E2-related factor 2; ZEN, zearalenone
